Automatic matches of the figure's words to Homo sapiens gene names (unchecked): JAK1, JAK2, JAK3, TYK2, STAT1, STAT5A, STAT6, STAT2, STAT3, STAT4, STAT5B

Caption: Simplified representation of the JAK/STAT signalling pathway: 1. Ligand binding to the extra-cellular domain of the homodimer or heterodimer cytokines receptor, the latter is activated and auto-phosphorylation occurs, 2. STAT proteins bind to the activated receptor, 3. STAT proteins are phosphorylated followed by nucleus translocation and protein synthesis.
Paper: JAK Inhibitors in Rheumatoid Arthritis: An Evidence-Based Review on the Emerging Clinical Data. Robert Harrington, et al. J Inflamm Res. 2020;13:519-531. PMC7500842, F1
Pathway figure: Simplified representation of the JAK/STAT signalling pathway: 1
